NMDA receptor complex (GRIN1, GRIN2A)
Homo sapiens, CORUM

It is suggested that the NMDA receptor subunits NR1 and NR2A are assembled in the endoplasmic reticulum and that co-synthesis of the subunits is necessary for their association and their successful cell surface targeting (PMID: 9849671). human NMDA receptor subunits NR1 and NR2a expressed in transfected mammalian cells

Synonyms: NR1-NR2A complex
Functions: NMDA glutamate receptor activity; endoplasmic reticulum
Disease: NMDA receptors has been implicated in many diseases and injuries including stroke, Parkinson’s disease, Huntington’s disease and schizophrenia (PMID: 16281028).
Drugs: Both memantine and ketamine inhibit NMDARs by occupying the NMDAR's ion channel and occluding current flow. Both drugs are open channel blockers: when the channel is closed, the drugs have little or no ability to enter an unblocked channel or to unbind after blocking the channel. Both drugs exhibit voltage dependence, entering the channel more quickly, leaving the channel more slowly, and inhibiting more effectively as a cell's membrane potential is hyperpolarized (PMID: 25462293). Acamprosate displayes only a weak antagonist activity against NMDA-induced currents in HEK-293 cells expressing NR1-1a/NR2A or NR1-1a/NR2B receptors (PMID: 11369029) and produces its anti-relapse effects via calcium (PMID: 24081303). The anticonvulsant felbamate blocks N-methyl-D-asparate (NMDA) receptors with NR1A subunit, and either the NR2A, NR2B or NR2C subunits (PMID: 10690753).
Cell line: in vitro
Purification: coimmunoprecipitation
Reference: PMID 9849671

Subunits (2):
- GRIN1 (glutamate ionotropic receptor NMDA type subunit 1): Glutamate receptor ionotropic, NMDA 1
- GRIN2A (glutamate ionotropic receptor NMDA type subunit 2A): Glutamate receptor ionotropic, NMDA 2A
